Type: synthetic organic

Targets:
1. GABAA receptor α1 subunit [GABRA1] (agonist, full agonist, non-selective; human)
2. GABAA receptor α2 subunit [GABRA2] (agonist, full agonist, non-selective; human)
3. GABAA receptor α3 subunit [GABRA3] (agonist, full agonist, non-selective; human)
4. GABAA receptor α4 subunit [GABRA4] (agonist, full agonist, non-selective; human; low efficacy)
5. GABAA receptor α5 subunit [GABRA5] (agonist, full agonist, non-selective; human)
6. GABAA receptor α6 subunit [GABRA6] (agonist, full agonist, non-selective; human; low efficacy)
7. GABAA receptor ρ1 subunit [GABRR1] (antagonist, non-selective; human)
8. GABAA receptor ρ2 subunit [GABRR2] (antagonist, non-selective; human)
9. GABAA receptor ρ3 subunit [GABRR3] (antagonist, non-selective; human)

Ligand: piperidine-4-sulphonic acid